IL32 (Homo sapiens): relations recorded in Comparative Toxicogenomics Database
This database curates links between chemicals and genes. Its gene-to-gene pairs are inferred by rule, often only because both genes are linked to the same chemical, so the cited papers may not show a direct effect.

IL32 changes the state of CXCL8; IL1B; TNF; TSLP.
IL32 controls expression of CASP1; CD14; CD44; CXCL8; IL1B; ITGAM; TNF; TSLP.
IL32 has its expression controlled by CDKN1A; TGFB1 [PMID 30165855].
IL32 is affected by (+)-catechin [PMID 15465739]; 17beta-estradiol [PMID 14699072, 30165855]; 2,3,7,8-tetrachlorodibenzodioxine [PMID 14761676, 20106945, 21632981]; 3,3',5-triiodo-L-thyronine [PMID 14761676]; 3-isobutyl-1-methyl-7H-xanthine [PMID 16997883]; 5-aza-2'-deoxycytidine [PMID 23300844]; 8-Br-cAMP [PMID 16997883]; Arsenic [PMID 27838757]; Copper [PMID 20971185]; Delta(9)-tetrahydrocannabinol [PMID 32103029]; N(alpha)-methyl-L-tryptophan [PMID 31054353]; S-(1,2-dichlorovinyl)-L-cysteine [PMID 35811015]; aflatoxin B1 [PMID 20106945]; aldehyde [PMID 25014914]; aripiprazole [PMID 31476115]; beauvericin [PMID 31100301]; benzo[a]pyrene [PMID 20106945, 21632981, 22316170, 26238291, 27901495]; beta-naphthoflavone [PMID 32151702]; bis(2-chloroethyl) sulfide [PMID 25102026]; bis(2-ethylhexyl) phthalate [PMID 31163220]; bisphenol A [PMID 27685785, 29275510, 30903817]; butanal [PMID 26079696]; calcitriol [PMID 21592394]; cisplatin [PMID 23300844, 27392435]; crocidolite asbestos [PMID 25351596].
IL32 is affected by cyclosporin A [PMID 20106945, 25562108]; dexamethasone [PMID 16997883]; diuron [PMID 35967413]; doxorubicin [PMID 29803840]; enniatin [PMID 31100301]; folic acid [PMID 22975265, 24657277]; fragrance [PMID 24768652]; kaempferol [PMID 28711657]; lipopolysaccharide [PMID 31059760, 35811015]; menadione [PMID 20044591]; methotrexate [PMID 17400583, 24657277]; nickel atom [PMID 24768652, 25583101]; nickel sulfate [PMID 16780908, 22714537]; nitrogen dioxide [PMID 29935799]; ozone [PMID 31476115]; paracetamol [PMID 29067470, 31059760]; pentanal [PMID 26079696]; perfluorooctanoic acid [PMID 36326898]; polychlorobiphenyl [PMID 14761676]; potassium chromate [PMID 22714537]; propanal [PMID 26079696]; quercetin [PMID 21632981]; ritonavir [PMID 26626330]; silicon dioxide [PMID 25351596, 25895662]; sulforaphane [PMID 31838189].
IL32 is affected by sulindac [PMID 15190207]; sunitinib [PMID 31533062]; testosterone [PMID 21592394]; titanium dioxide [PMID 19695317]; urethane [PMID 28818685]; valproic acid [PMID 29154799]; zinc sulfate [PMID 22722935]; zoledronic acid [PMID 24714768].